An enzyme

Reaction:
* gamma-L-glutamyl-butirosin B = butirosin B + 5-oxo-L-proline

Reactions in KEGG:
* gamma-L-Glutamyl-butirosin B <=> Butirosin B + 5-Oxoproline (R08910)

Substrates:
* gamma-L-glutamyl-butirosin B

Products:
* butirosin B; 5-oxo-L-proline

Pathways:
* Neomycin, kanamycin and gentamicin biosynthesis (map00524)
* Biosynthesis of secondary metabolites (map01110)

This enzyme is gamma-L-glutamyl-butirosin B gamma-glutamyl cyclotransferase.
EC 4.3.2.6
Class: Lyases > Carbon-nitrogen lyases > Amidine-lyases
Systematic name: gamma-L-glutamyl-butirosin B gamma-glutamyl cyclotransferase (5-oxo-L-proline producing)
Also called: btrG (gene name); gamma-L-glutamyl-butirosin B gamma-glutamyl cyclotransferase (5-oxoproline producing)

Comment:
* The enzyme catalyses the last step in the biosynthesis of the aminoglycoside antibiotic butirosin B. The enzyme acts as a cyclotransferase, cleaving the amide bond via transamidation using the alpha-amine of the terminal gamma-L-glutamate of the side chain, releasing it as the cyclic 5-oxo-L-proline.

Orthologs:
* gamma-L-glutamyl-butirosin B gamma-L-glutamyl cyclotransferase (btrG, K13564)

History:
* EC 4.3.2.6 created 2012

References:
* Llewellyn NM et al. Biosynthesis of butirosin: transfer and deprotection of the unique amino acid side chain. Chem Biol 14:379-86 (2007) PMID:17462573
